Acetylcysteine (part 4 of 9)
Mus musculus, Comparative Toxicogenomics Database, MeSH D000111

- Acetylcysteine affects the reaction [Arsenic Trioxide results in increased expression of LAMP1 protein] (PMID 33462182)
- Acetylcysteine inhibits the reaction [LHB protein results in increased abundance of PGR mRNA] (PMID 21220312)
- Acetylcysteine inhibits the reaction [LHB protein results in increased abundance of PTGS2 mRNA] (PMID 21220312)
- Acetylcysteine inhibits the reaction [LHB protein results in increased abundance of TNFAIP6 mRNA] (PMID 21220312)
- Acetylcysteine inhibits the reaction [LHB protein results in increased phosphorylation of and results in increased activity of MAPK1 protein] (PMID 21220312)
- Acetylcysteine inhibits the reaction [LHB protein results in increased phosphorylation of and results in increased activity of MAPK3 protein] (PMID 21220312)
- Acetylcysteine inhibits the reaction [mono-(2-ethylhexyl)phthalate results in increased phosphorylation of LIPE protein] (PMID 30648648)
- Acetylcysteine inhibits the reaction [bisphenol A results in increased expression of LONP1 mRNA] (PMID 36315628)
- Acetylcysteine inhibits the reaction [TNF protein results in increased expression of MADCAM1 protein] (PMID 12388057)
- Acetylcysteine inhibits the reaction [[Aluminum Chloride results in increased abundance of Aluminum] which results in increased expression of MAP1LC3B mRNA] (PMID 34547296)
- Acetylcysteine inhibits the reaction [[Aluminum Chloride results in increased abundance of Aluminum] which results in increased lipidation of MAP1LC3B protein] (PMID 34547296)
- Acetylcysteine inhibits the reaction [Cadmium results in increased lipidation of MAP1LC3B protein] (PMID 31521246)
- Acetylcysteine inhibits the reaction [chromium hexavalent ion affects the expression of and results in increased lipidation of MAP1LC3B protein] (PMID 36739042)
- Acetylcysteine inhibits the reaction [cupric chloride results in increased expression of MAP1LC3B protein modified form] (PMID 32512069)
- Acetylcysteine inhibits the reaction [dibromoacetonitrile results in increased expression of MAP1LC3B protein] (PMID 38065397)
- Acetylcysteine inhibits the reaction [Indican results in increased expression of MAP1LC3B protein] (PMID 30849338)
- Acetylcysteine inhibits the reaction [Paraquat results in increased expression of MAP1LC3B protein] (PMID 31368586)
- Acetylcysteine inhibits the reaction [tricalcium phosphate affects the localization of MAP1LC3B protein] (PMID 37678662)
- Acetylcysteine inhibits the reaction [Streptozocin results in decreased expression of MAP2 protein] (PMID 28499986)
- Acetylcysteine inhibits the reaction [Rotenone inhibits the reaction [TXN protein binds to and results in decreased activity of MAP3K5 protein]] (PMID 16449798)
- Acetylcysteine affects the reaction [Phytol promotes the reaction [alpha-MSH results in increased phosphorylation of MAPK1 protein]] (PMID 29486182)
- Acetylcysteine inhibits the reaction [1,3-dichloro-2-propanol results in decreased phosphorylation of MAPK1 protein] (PMID 29248572)
- Acetylcysteine inhibits the reaction [Acrylamide results in increased phosphorylation of MAPK1 protein] (PMID 25531190)
- Acetylcysteine inhibits the reaction [Arsenic Trioxide results in decreased phosphorylation of MAPK1 protein] (PMID 21533816)
- Acetylcysteine inhibits the reaction [arsenite results in increased phosphorylation of and results in increased activity of MAPK1 protein] (PMID 14516795)
- Acetylcysteine inhibits the reaction [Benzo(a)pyrene results in increased phosphorylation of MAPK1 protein] (PMID 25724548)
- Acetylcysteine inhibits the reaction [Cadmium Chloride results in increased activity of MAPK1 protein] (PMID 18629305)
- Acetylcysteine inhibits the reaction [Cadmium results in increased activity of MAPK1 protein] (PMID 16445087)
- Acetylcysteine inhibits the reaction [Endosulfan results in increased phosphorylation of MAPK1 protein] (PMID 25199686)
- Acetylcysteine inhibits the reaction [Hydrogen Peroxide results in increased phosphorylation of MAPK1 protein] (PMID 19038359)
- Acetylcysteine inhibits the reaction [Indican results in increased phosphorylation of MAPK1 protein] (PMID 30849338)
- Acetylcysteine inhibits the reaction [Methylmercury Compounds results in increased phosphorylation of MAPK1 protein] (PMID 21549813)
- Acetylcysteine inhibits the reaction [Sodium Chloride results in increased phosphorylation of MAPK1 protein] (PMID 16024921)
- Acetylcysteine inhibits the reaction [[tungsten carbide co-treated with Cobalt] results in increased phosphorylation of and results in increased activity of MAPK1 protein] (PMID 19747498)
- Acetylcysteine promotes the reaction [Polymyxin B inhibits the reaction [Particulate Matter results in increased phosphorylation of MAPK1 protein]] (PMID 28555929)
- [Acetylcysteine results in decreased abundance of Reactive Oxygen Species] inhibits the reaction [Lipopolysaccharides promotes the reaction [Polystyrenes results in increased expression of MAPK1 mRNA]] (PMID 35833596)
- [Acetylcysteine results in decreased abundance of Reactive Oxygen Species] inhibits the reaction [Lipopolysaccharides promotes the reaction [Polystyrenes results in increased phosphorylation of MAPK1 protein]] (PMID 35833596)
- [Acetylcysteine results in decreased abundance of Reactive Oxygen Species] inhibits the reaction [Polystyrenes promotes the reaction [Lipopolysaccharides results in increased expression of MAPK1 mRNA]] (PMID 35833596)
- [Acetylcysteine results in decreased abundance of Reactive Oxygen Species] inhibits the reaction [Polystyrenes promotes the reaction [Lipopolysaccharides results in increased phosphorylation of MAPK1 protein]] (PMID 35833596)
- Acetylcysteine inhibits the reaction [sodium arsenite results in increased phosphorylation of MAPK11 protein] (PMID 37295304)
- Acetylcysteine inhibits the reaction [sodium arsenite results in increased phosphorylation of MAPK12 protein] (PMID 37295304)
- Acetylcysteine inhibits the reaction [sodium arsenite results in increased phosphorylation of MAPK13 protein] (PMID 37295304)
- Acetylcysteine inhibits the reaction [bisphenol A results in increased phosphorylation of MAPK14 protein] (PMID 39260547)
- Acetylcysteine inhibits the reaction [sodium arsenite results in increased phosphorylation of MAPK14 protein] (PMID 37295304)
- [Acetylcysteine results in decreased abundance of Reactive Oxygen Species] inhibits the reaction [Lipopolysaccharides promotes the reaction [Polystyrenes results in increased expression of MAPK14 mRNA]] (PMID 35833596)
- [Acetylcysteine results in decreased abundance of Reactive Oxygen Species] inhibits the reaction [Polystyrenes promotes the reaction [Lipopolysaccharides results in increased expression of MAPK14 mRNA]] (PMID 35833596)
- Acetylcysteine affects the reaction [Phytol promotes the reaction [alpha-MSH results in increased phosphorylation of MAPK3 protein]] (PMID 29486182)
- Acetylcysteine inhibits the reaction [1,3-dichloro-2-propanol results in decreased phosphorylation of MAPK3 protein] (PMID 29248572)
- Acetylcysteine inhibits the reaction [Acrylamide results in increased phosphorylation of MAPK3 protein] (PMID 25531190)
- Acetylcysteine inhibits the reaction [Arsenic Trioxide results in decreased phosphorylation of MAPK3 protein] (PMID 21533816)
- Acetylcysteine inhibits the reaction [arsenite results in increased phosphorylation of and results in increased activity of MAPK3 protein] (PMID 14516795)
- Acetylcysteine inhibits the reaction [Benzo(a)pyrene results in increased phosphorylation of MAPK3 protein] (PMID 25724548)
- Acetylcysteine inhibits the reaction [Cadmium Chloride results in increased activity of MAPK3 protein] (PMID 18629305)
- Acetylcysteine inhibits the reaction [Cadmium results in increased activity of MAPK3 protein] (PMID 16445087)
- Acetylcysteine inhibits the reaction [Endosulfan results in increased phosphorylation of MAPK3 protein] (PMID 25199686)
- Acetylcysteine inhibits the reaction [Hydrogen Peroxide results in increased expression of MAPK3 protein modified form] (PMID 19038359)
- Acetylcysteine inhibits the reaction [Indican results in increased phosphorylation of MAPK3 protein] (PMID 30849338)
- Acetylcysteine inhibits the reaction [Methylmercury Compounds results in increased phosphorylation of MAPK3 protein] (PMID 21549813)
- Acetylcysteine inhibits the reaction [Sodium Chloride results in increased phosphorylation of MAPK3 protein] (PMID 16024921)
- Acetylcysteine inhibits the reaction [[tungsten carbide co-treated with Cobalt] results in increased phosphorylation of and results in increased activity of MAPK3 protein] (PMID 19747498)
- Acetylcysteine promotes the reaction [Polymyxin B inhibits the reaction [Particulate Matter results in increased phosphorylation of MAPK3 protein]] (PMID 28555929)
- [Acetylcysteine results in decreased abundance of Reactive Oxygen Species] inhibits the reaction [Lipopolysaccharides promotes the reaction [Polystyrenes results in increased phosphorylation of MAPK3 protein]] (PMID 35833596)
- [Acetylcysteine results in decreased abundance of Reactive Oxygen Species] inhibits the reaction [Polystyrenes promotes the reaction [Lipopolysaccharides results in increased phosphorylation of MAPK3 protein]] (PMID 35833596)
- Acetylcysteine inhibits the reaction [1,3-dichloro-2-propanol results in increased phosphorylation of MAPK8 protein] (PMID 29248572)
- Acetylcysteine inhibits the reaction [Acetaminophen results in increased phosphorylation of MAPK8 protein] (PMID 37598316)
- Acetylcysteine inhibits the reaction [Acrylamide results in increased phosphorylation of MAPK8 protein] (PMID 25531190)
- Acetylcysteine inhibits the reaction [Biological Products results in increased phosphorylation of MAPK8 protein] (PMID 29458170)
- Acetylcysteine inhibits the reaction [[Cadmium Chloride results in increased abundance of Cadmium] which results in increased phosphorylation of MAPK8 protein] (PMID 30796935)
- Acetylcysteine inhibits the reaction [cadmium sulfate results in increased phosphorylation of and results in increased activity of MAPK8 protein] (PMID 14687664)
- Acetylcysteine inhibits the reaction [chromium hexavalent ion results in increased phosphorylation of MAPK8 protein] (PMID 19654923)
- Acetylcysteine inhibits the reaction [Dopamine results in increased phosphorylation of MAPK8 protein] (PMID 17481858)
- Acetylcysteine inhibits the reaction [maduramicin results in increased phosphorylation of MAPK8 protein] (PMID 31229567)
- Acetylcysteine inhibits the reaction [zinc chloride results in increased activity of MAPK8 protein] (PMID 11306679)
- [Acetylcysteine results in decreased abundance of Reactive Oxygen Species] inhibits the reaction [Lipopolysaccharides promotes the reaction [Polystyrenes results in increased phosphorylation of MAPK8 protein]] (PMID 35833596)
- [Acetylcysteine results in decreased abundance of Reactive Oxygen Species] inhibits the reaction [Polystyrenes promotes the reaction [Lipopolysaccharides results in increased phosphorylation of MAPK8 protein]] (PMID 35833596)
- Acetylcysteine inhibits the reaction [1,3-dichloro-2-propanol results in increased phosphorylation of MAPK9 protein] (PMID 29248572)
- Acetylcysteine inhibits the reaction [Acrylamide results in increased phosphorylation of MAPK9 protein] (PMID 25531190)
- Acetylcysteine inhibits the reaction [Biological Products results in increased phosphorylation of MAPK9 protein] (PMID 29458170)
- Acetylcysteine inhibits the reaction [cadmium sulfate results in increased phosphorylation of and results in increased activity of MAPK9 protein] (PMID 14687664)
- Acetylcysteine inhibits the reaction [chromium hexavalent ion results in increased phosphorylation of MAPK9 protein] (PMID 19654923)
- Acetylcysteine inhibits the reaction [maduramicin results in increased phosphorylation of MAPK9 protein] (PMID 31229567)
- [Acetylcysteine results in decreased abundance of Reactive Oxygen Species] inhibits the reaction [Lipopolysaccharides promotes the reaction [Polystyrenes results in increased expression of MAPK9 mRNA]] (PMID 35833596)
- [Acetylcysteine results in decreased abundance of Reactive Oxygen Species] inhibits the reaction [Lipopolysaccharides promotes the reaction [Polystyrenes results in increased phosphorylation of MAPK9 protein]] (PMID 35833596)
- [Acetylcysteine results in decreased abundance of Reactive Oxygen Species] inhibits the reaction [Polystyrenes promotes the reaction [Lipopolysaccharides results in increased expression of MAPK9 mRNA]] (PMID 35833596)
- [Acetylcysteine results in decreased abundance of Reactive Oxygen Species] inhibits the reaction [Polystyrenes promotes the reaction [Lipopolysaccharides results in increased phosphorylation of MAPK9 protein]] (PMID 35833596)
- Acetylcysteine inhibits the reaction [sodium arsenite results in increased expression of and results in increased phosphorylation of MAPKAPK2 protein] (PMID 21911445)
- Acetylcysteine inhibits the reaction [Arsenic Trioxide results in decreased expression of MCL1 mRNA] (PMID 21533816)
- Acetylcysteine inhibits the reaction [Paraquat results in increased expression of METTL14 mRNA] (PMID 34425375)
- Acetylcysteine inhibits the reaction [Paraquat results in increased expression of METTL3 mRNA] (PMID 34425375)
- Acetylcysteine inhibits the reaction [Diethylhexyl Phthalate results in decreased expression of MFN1 protein] (PMID 31408635)
- Acetylcysteine inhibits the reaction [Diethylhexyl Phthalate results in decreased expression of MFN2 protein] (PMID 31408635)
- Acetylcysteine inhibits the reaction [cadmium sulfate results in increased expression of MIR29A protein] (PMID 39152192)
- Acetylcysteine inhibits the reaction [Phytol inhibits the reaction [alpha-MSH results in increased expression of MITF protein]] (PMID 29486182)
- Acetylcysteine inhibits the reaction [tricalcium phosphate results in increased phosphorylation of MLKL protein] (PMID 37678662)
- [Acetylcysteine results in decreased abundance of Reactive Oxygen Species] inhibits the reaction [Lipopolysaccharides promotes the reaction [Polystyrenes results in increased expression of MLKL mRNA]] (PMID 35833596)
- [Acetylcysteine results in decreased abundance of Reactive Oxygen Species] inhibits the reaction [Lipopolysaccharides promotes the reaction [Polystyrenes results in increased expression of MLKL protein]] (PMID 35833596)
- [Acetylcysteine results in decreased abundance of Reactive Oxygen Species] inhibits the reaction [Polystyrenes promotes the reaction [Lipopolysaccharides results in increased expression of MLKL mRNA]] (PMID 35833596)
- [Acetylcysteine results in decreased abundance of Reactive Oxygen Species] inhibits the reaction [Polystyrenes promotes the reaction [Lipopolysaccharides results in increased expression of MLKL protein]] (PMID 35833596)
- Acetylcysteine inhibits the reaction [Ethanol results in increased expression of MMP12 mRNA] (PMID 23978445)
- Acetylcysteine inhibits the reaction [1-Methyl-4-phenylpyridinium results in increased expression of MMP9 mRNA] (PMID 19962414)
- Acetylcysteine inhibits the reaction [[Iron-Dextran Complex results in increased abundance of Iron] which results in increased expression of MMP9 protein] (PMID 38971422)
- Acetylcysteine inhibits the reaction [Lipopolysaccharides results in increased expression of MMP9 mRNA] (PMID 15557194)
- Acetylcysteine inhibits the reaction [arachidonyl-2-chloroethylamide results in increased activity of MPO protein] (PMID 32033504)
- [Ethanol co-treated with Lipopolysaccharides co-treated with Acetylcysteine] results in increased activity of MPO protein (PMID 37860953)
- [Paraquat co-treated with Acetylcysteine] results in decreased expression of MRC1 mRNA (PMID 34863858)
- [Paraquat co-treated with Acetylcysteine] results in decreased expression of MRC1 protein (PMID 34863858)
- Acetylcysteine inhibits the reaction [bisphenol A results in increased expression of MSRB1 mRNA] (PMID 36315628)
- Acetylcysteine inhibits the reaction [Benzo(a)pyrene results in increased expression of MSTN mRNA] (PMID 35567930)
- [MT1 protein co-treated with MT2 protein] affects the reaction [Acetylcysteine affects the susceptibility to Doxorubicin] (PMID 20600803)
- Acetylcysteine inhibits the reaction [Paraquat results in decreased phosphorylation of MTOR protein] (PMID 31368586)
- Acetylcysteine inhibits the reaction [Polystyrenes analog results in increased phosphorylation of MTOR protein] (PMID 36709824)
- Acetylcysteine inhibits the reaction [Zearalenone results in decreased phosphorylation of MTOR protein] (PMID 31982503)
- Acetylcysteine inhibits the reaction [bisphenol A results in increased expression of MTR mRNA] (PMID 36315628)
- Acetylcysteine inhibits the reaction [Oxygen deficiency results in increased expression of MYC protein] (PMID 38295844)
- Acetylcysteine inhibits the reaction [benzanthrone results in increased expression of MYD88 protein] (PMID 28495615)
- Acetylcysteine inhibits the reaction [lipopolysaccharide, E coli O55-B5 results in increased expression of MYD88 mRNA] (PMID 37369159)
- MYD88 protein affects the reaction [Acetylcysteine inhibits the reaction [Particulate Matter results in increased secretion of TNF protein]] (PMID 28555929)
- MYD88 protein affects the reaction [[Particulate Matter co-treated with Acetylcysteine co-treated with Polymyxin B] results in increased secretion of MYD88 protein] (PMID 28555929)
- MYD88 protein affects the reaction [[Particulate Matter co-treated with Acetylcysteine] results in increased secretion of MYD88 protein] (PMID 28555929)
- MYD88 protein affects the reaction [Polymyxin B promotes the reaction [Acetylcysteine inhibits the reaction [Particulate Matter results in increased secretion of TNF protein]]] (PMID 28555929)
- [Particulate Matter co-treated with Acetylcysteine co-treated with Polymyxin B] results in increased secretion of MYD88 protein (PMID 28555929)
- [Particulate Matter co-treated with Acetylcysteine] results in increased secretion of MYD88 protein (PMID 28555929)
- Acetylcysteine inhibits the reaction [Indican results in decreased expression of MYH3 protein] (PMID 29380555)
- Acetylcysteine inhibits the reaction [Indican results in decreased expression of MYOG protein] (PMID 29380555)
- Acetylcysteine inhibits the reaction [[Ethanol co-treated with Lipopolysaccharides] results in increased activity of NAGLU protein] (PMID 37860953)
- Acetylcysteine promotes the reaction [XRCC1 protein results in increased expression of ND2 mRNA] (PMID 30998386)
- Acetylcysteine promotes the reaction [XRCC1 protein results in increased expression of ND5 mRNA] (PMID 30998386)
- Acetylcysteine affects the reaction [NFE2L2 protein affects the reaction [sodium arsenite affects the expression of NFATC1 protein]] (PMID 30742845)
- Acetylcysteine affects the reaction [[NFE2L2 protein affects the susceptibility to Cadmium] which affects the expression of NFATC1 protein] (PMID 38896780)
- Acetylcysteine affects the reaction [sodium arsenite affects the expression of NFATC1 protein] (PMID 30742845)
- Acetylcysteine inhibits the reaction [Cadmium results in increased expression of NFATC1 protein] (PMID 38896780)
- Acetylcysteine affects the reaction [[NFE2L2 protein affects the susceptibility to Cadmium] which affects the expression of NFE2L1 protein] (PMID 38896780)
- Acetylcysteine inhibits the reaction [Cadmium results in increased expression of NFE2L1 protein] (PMID 38896780)
- [6-formylindolo(3,2-b)carbazole co-treated with Acetylcysteine] results in decreased expression of NFE2L2 mRNA (PMID 34036678)
- Acetylcysteine affects the reaction [NFE2L2 protein affects the reaction [Cadmium results in increased expression of VMA21 mRNA]] (PMID 38896780)
- [Acetylcysteine co-treated with Particulate Matter] results in decreased expression of NFE2L2 mRNA (PMID 36786954)
- Acetylcysteine inhibits the reaction [Arsenic Trioxide results in decreased expression of NFE2L2 protein] (PMID 24157283)
- Acetylcysteine inhibits the reaction [Copper Sulfate results in increased expression of NFE2L2 mRNA] (PMID 37353053)
- Acetylcysteine inhibits the reaction [Copper Sulfate results in increased expression of NFE2L2 protein] (PMID 37353053)
- Acetylcysteine inhibits the reaction [Doxorubicin results in decreased expression of NFE2L2 mRNA] (PMID 29061315)
- Acetylcysteine inhibits the reaction [Doxorubicin results in decreased expression of NFE2L2 protein] (PMID 29061315)
- Acetylcysteine inhibits the reaction [Hypochlorous Acid results in increased expression of NFE2L2 mRNA] (PMID 17980396)
- Acetylcysteine inhibits the reaction [lipopolysaccharide, E coli O55-B5 results in decreased expression of NFE2L2 protein] (PMID 37369159)
- Acetylcysteine inhibits the reaction [Melatonin inhibits the reaction [3,4,5,3',4'-pentachlorobiphenyl results in decreased expression of NFE2L2 mRNA]] (PMID 37598416)
- Acetylcysteine inhibits the reaction [Melatonin inhibits the reaction [3,4,5,3',4'-pentachlorobiphenyl results in decreased expression of NFE2L2 protein]] (PMID 37598416)
- Acetylcysteine inhibits the reaction [mono-(2-ethylhexyl)phthalate results in increased expression of NFE2L2 protein] (PMID 37692514, 39307383)
- Acetylcysteine inhibits the reaction [Particulate Matter analog affects the localization of NFE2L2 protein] (PMID 15322212)
- Acetylcysteine inhibits the reaction [Vehicle Emissions analog affects the localization of NFE2L2 protein] (PMID 15322212)
- Acetylcysteine inhibits the reaction [Drugs, Chinese Herbal inhibits the reaction [lipopolysaccharide, E coli O55-B5 affects the localization of NFKB1 protein]] (PMID 19642688)
- Acetylcysteine inhibits the reaction [Drugs, Chinese Herbal inhibits the reaction [lipopolysaccharide, E coli O55-B5 results in increased expression of NFKB2 protein]] (PMID 19642688)
- Acetylcysteine inhibits the reaction [bisphenol A results in decreased expression of NFKBIA protein] (PMID 39260547)
- Acetylcysteine inhibits the reaction [lipopolysaccharide, E coli O55-B5 results in decreased expression of NFKBIA protein] (PMID 37369159)
- Acetylcysteine inhibits the reaction [Platelet Activating Factor results in increased degradation of NFKBIA protein] (PMID 10921504)
- Acetylcysteine inhibits the reaction [Buthionine Sulfoximine results in increased expression of NGF mRNA] (PMID 23472850)
- [Acetylcysteine co-treated with baicalin] inhibits the reaction [Cadmium Chloride results in increased expression of NLRP3 protein] (PMID 38241915)
- Acetylcysteine inhibits the reaction [Aluminum Chloride results in increased expression of NLRP3 mRNA] (PMID 36354081)
- Acetylcysteine inhibits the reaction [Aluminum Chloride results in increased expression of NLRP3 protein] (PMID 36354081)
- Acetylcysteine inhibits the reaction [Atrazine results in increased expression of NLRP3 protein] (PMID 38301994)
- Acetylcysteine inhibits the reaction [bisphenol A results in increased expression of NLRP3 protein] (PMID 39260547)
- Acetylcysteine inhibits the reaction [Lipopolysaccharides results in increased expression of NLRP3 protein] (PMID 28814068)
- Acetylcysteine inhibits the reaction [mono-(2-ethylhexyl)phthalate results in increased expression of NLRP3 protein] (PMID 37692514)
- Acetylcysteine inhibits the reaction [Particulate Matter results in increased expression of NLRP3 protein] (PMID 28814068)
- Acetylcysteine inhibits the reaction [Rotenone results in increased expression of NLRP3 protein] (PMID 26086368)
- Acetylcysteine inhibits the reaction [sodium arsenite results in increased expression of NLRP3 protein] (PMID 37295304)
- Acetylcysteine inhibits the reaction [Tobacco Smoke Pollution analog results in increased expression of NLRP3 protein] (PMID 28814068)
- Acetylcysteine inhibits the reaction [Vehicle Emissions results in increased expression of NLRP3 protein] (PMID 28814068)
- Acetylcysteine inhibits the reaction [bisphenol A results in increased expression of NOS2 protein] (PMID 39260547)
- Acetylcysteine inhibits the reaction [Drugs, Chinese Herbal inhibits the reaction [lipopolysaccharide, E coli O55-B5 results in increased expression of NOS2 protein]] (PMID 19642688)
- Acetylcysteine inhibits the reaction [Humic Substances results in increased expression of NOS2 mRNA] (PMID 24239652)
- Acetylcysteine inhibits the reaction [Humic Substances results in increased expression of NOS2 protein] (PMID 24239652)
- Acetylcysteine inhibits the reaction [lipopolysaccharide, E coli O55-B5 results in increased expression of NOS2 mRNA] (PMID 37369159)
- Acetylcysteine inhibits the reaction [lipopolysaccharide, E coli O55-B5 results in increased expression of NOS2 protein] (PMID 37369159)
- Acetylcysteine inhibits the reaction [Lipopolysaccharides results in increased expression of NOS2 mRNA] (PMID 22227475, 23268108)
- Acetylcysteine inhibits the reaction [Lipopolysaccharides results in increased expression of NOS2 protein] (PMID 22227475)
- Acetylcysteine inhibits the reaction [mancozeb results in increased expression of NOS2 mRNA] (PMID 30037311)
- Acetylcysteine inhibits the reaction [Nicotine results in increased expression of NOS2 mRNA] (PMID 21237301)
- Acetylcysteine inhibits the reaction [orazipone inhibits the reaction [Lipopolysaccharides results in increased expression of NOS2 mRNA]] (PMID 18039960)
- Acetylcysteine inhibits the reaction [Paraquat results in increased expression of NOS2 mRNA] (PMID 34863858)
- Acetylcysteine inhibits the reaction [Paraquat results in increased expression of NOS2 protein] (PMID 34863858)
- Acetylcysteine inhibits the reaction [Silicon Dioxide results in increased expression of NOS2 mRNA] (PMID 39362619)
- Acetylcysteine inhibits the reaction [Silicon Dioxide results in increased expression of NOS2 protein] (PMID 39362619)
- Acetylcysteine inhibits the reaction [titanium dioxide results in increased expression of NOS2 protein] (PMID 25406100)
- Acetylcysteine inhibits the reaction [bisphenol A results in increased expression of NOX4 protein] (PMID 39260547)
- Acetylcysteine inhibits the reaction [mancozeb results in increased expression of NOX4 mRNA] (PMID 30037311)
- Acetylcysteine inhibits the reaction [salubrinal results in increased expression of [Cisplatin results in increased expression of NOX4 protein]] (PMID 21616140)
- Acetylcysteine affects the reaction [bisphenol A affects the expression of NPY mRNA] (PMID 32960947)
- [Acetylcysteine co-treated with chromium trioxide] inhibits the reaction [Tetrachlorodibenzodioxin results in increased activity of NQO1 protein] (PMID 16274885)
- Acetylcysteine inhibits the reaction [2',4'-dihydroxy-6'-methoxy-3',5'-dimethylchalcone results in increased expression of NQO1 mRNA] (PMID 31029725)
- Acetylcysteine inhibits the reaction [Arsenic Trioxide results in decreased expression of NQO1 mRNA] (PMID 21533816)
- Acetylcysteine inhibits the reaction [Cadmium Chloride promotes the reaction [Tetrachlorodibenzodioxin results in increased activity of NQO1 protein]] (PMID 16274885)
- Acetylcysteine inhibits the reaction [Cadmium Chloride results in increased activity of NQO1 protein] (PMID 16274885)
- Acetylcysteine inhibits the reaction [Cadmium Chloride results in increased expression of NQO1 mRNA] (PMID 16274885)
- Acetylcysteine inhibits the reaction [Copper Sulfate results in increased expression of NQO1 mRNA] (PMID 37353053)
- Acetylcysteine inhibits the reaction [Copper Sulfate results in increased expression of NQO1 protein] (PMID 37353053)
- Acetylcysteine inhibits the reaction [Melatonin inhibits the reaction [3,4,5,3',4'-pentachlorobiphenyl results in decreased expression of NQO1 mRNA]] (PMID 37598416)
- Acetylcysteine inhibits the reaction [Melatonin inhibits the reaction [3,4,5,3',4'-pentachlorobiphenyl results in decreased expression of NQO1 protein]] (PMID 37598416)
- Acetylcysteine inhibits the reaction [mono-(2-ethylhexyl)phthalate results in increased expression of NQO1 protein] (PMID 39307383)
